Organism: Helicobacter pylori (strain J99 / ATCC 700824) (Campylobacter pylori J99)

Sub-pathway: L-tryptophan from chorismate
Step 1 of 5: Anthranilate synthase component 1, gene trpE (jhp_1203), UniProt Q9ZJU5, EC 4.1.3.27
  chorismate + L-glutamine = anthranilate + pyruvate + L-glutamate + H(+) [RHEA:21732]
  Cofactors: Mg(2+)
  Regulation: Feedback inhibited by tryptophan.
  Function: Part of a heterotetrameric complex that catalyzes the two-step biosynthesis of anthranilate, an intermediate in the biosynthesis of L-tryptophan. In the first step, the glutamine-binding beta subunit (TrpG) of anthranilate synthase (AS) provides the glutamine amidotransferase activity which generates ammonia as a substrate that, along with chorismate, is used in the second step, catalyzed by the large alpha subunit of AS (TrpE) to produce anthranilate. In the absence of TrpG, TrpE can synthesize anthranilate directly from chorismate and high concentrations of ammonia (By similarity).
Step 1 of 5: Anthranilate synthase component 2, gene trpG (jhp_1202), UniProt Q9ZJU6, EC 4.1.3.27
  chorismate + L-glutamine = anthranilate + pyruvate + L-glutamate + H(+) [RHEA:21732]
  Function: Part of a heterotetrameric complex that catalyzes the two-step biosynthesis of anthranilate, an intermediate in the biosynthesis of L-tryptophan. In the first step, the glutamine-binding beta subunit (TrpG) of anthranilate synthase (AS) provides the glutamine amidotransferase activity which generates ammonia as a substrate that, along with chorismate, is used in the second step, catalyzed by the large alpha subunit of AS (TrpE) to produce anthranilate. In the absence of TrpG, TrpE can synthesize anthranilate directly from chorismate and high concentrations of ammonia (By similarity).
Step 2 of 5: Anthranilate phosphoribosyltransferase, gene trpD (jhp_1201), UniProt Q9ZJU7, EC 2.4.2.18
  N-(5-phospho-beta-D-ribosyl)anthranilate + diphosphate = 5-phospho-alpha-D-ribose 1-diphosphate + anthranilate [RHEA:11768]
  Cofactors: Mg(2+)
  Function: Catalyzes the transfer of the phosphoribosyl group of 5-phosphorylribose-1-pyrophosphate (PRPP) to anthranilate to yield N-(5'-phosphoribosyl)-anthranilate (PRA).
  Evidence for the pathway: by sequence model
Step 3 of 5: Tryptophan biosynthesis protein TrpCF, gene trpC (jhp_1200), UniProt Q9ZJU8, EC 4.1.1.48, 5.3.1.24
  N-(5-phospho-beta-D-ribosyl)anthranilate = 1-(2-carboxyphenylamino)-1-deoxy-D-ribulose 5-phosphate [RHEA:21540]
  1-(2-carboxyphenylamino)-1-deoxy-D-ribulose 5-phosphate + H(+) = (1S,2R)-1-C-(indol-3-yl)glycerol 3-phosphate + CO2 + H2O [RHEA:23476]
  Function: Bifunctional enzyme that catalyzes two sequential steps of tryptophan biosynthetic pathway. The first reaction is catalyzed by the isomerase, coded by the TrpF domain; the second reaction is catalyzed by the synthase, coded by the TrpC domain (By similarity).
Step 4 of 5: Tryptophan biosynthesis protein TrpCF, gene trpC (jhp_1200), UniProt Q9ZJU8, EC 4.1.1.48, 5.3.1.24
  N-(5-phospho-beta-D-ribosyl)anthranilate = 1-(2-carboxyphenylamino)-1-deoxy-D-ribulose 5-phosphate [RHEA:21540]
  1-(2-carboxyphenylamino)-1-deoxy-D-ribulose 5-phosphate + H(+) = (1S,2R)-1-C-(indol-3-yl)glycerol 3-phosphate + CO2 + H2O [RHEA:23476]
Step 5 of 5: Tryptophan synthase alpha chain, gene trpA (jhp_1198), UniProt Q9ZJV0, EC 4.2.1.20
  (1S,2R)-1-C-(indol-3-yl)glycerol 3-phosphate + L-serine = D-glyceraldehyde 3-phosphate + L-tryptophan + H2O [RHEA:10532]
  Function: The alpha subunit is responsible for the aldol cleavage of indoleglycerol phosphate to indole and glyceraldehyde 3-phosphate.
  Evidence for the pathway: by sequence model
Step 5 of 5: Tryptophan synthase beta chain, gene trpB (jhp_1199), UniProt Q9ZJU9, EC 4.2.1.20
  (1S,2R)-1-C-(indol-3-yl)glycerol 3-phosphate + L-serine = D-glyceraldehyde 3-phosphate + L-tryptophan + H2O [RHEA:10532]
  Cofactors: pyridoxal 5'-phosphate
  Function: The beta subunit is responsible for the synthesis of L-tryptophan from indole and L-serine.

Pathway: L-tryptophan biosynthesis (amino-acid biosynthesis) in Helicobacter pylori (strain J99 / ATCC 700824) (Campylobacter pylori J99).
